TRIM proteins in autophagy: selective sensors in cell damage and innate immune responses
TRIM proteins in autophagy: selective sensors in cell damage and innate immune responses. Martina Di Rienzo, et al. Cell Death Differ. 2020 Mar;27(3):887-902. PMC7206068, F5

cGAS senses cytosolic DNA and generates the second messenger cGAMP, which binds to STING, promoting its oligomerization. STING is therefore able to interact with protein kinases TBK1 and IKK and stimulate the expression of type I IFN and inflammatory cytokines. TRIM14 recruits the deubiquitinase USP14, which cleaves polyubiquitin from the cytosolic DNA sensor cGAS and promotes its p62-mediated autophagic degradation. TRIM38 is required for the sumoylation of the downstream effector STING, preventing its degradation by the chaperone-mediated autophagy. Auto-ubiquitination of TRIM23 stimulates the STING activated protein kinase TBK1, promoting its ability to phosphorylate the selective autophagy cargo receptor p62. In response to interferon γ stimulation (IFNγ), TRIM21 inhibits STING signaling pathway by promoting the autophagic degradation of IRF3 dimers. In HTLV-1-infected cells, the viral protein TAX promotes monoubiquitination of IKKs by TRIM21 which allows their interaction with the autophagy receptor p62 and the sequestration into the autophagosome. TRIM32 inhibits Toll-like receptors 3/4 activity. TRIM32 mediates the autophagic degradation of TRIF, a critical adaptor protein of Toll-like receptors 3/4, by interacting with the selective autophagy receptor TAX1BP1.

Text mining of the figure suggests these Homo sapiens genes: USP14, TRIM14, CGAS, TLR3, TLR4, TBK1, TRIM23, TRIM32, TRIM21, TAX1BP1, IRF3, IFNG, TRIM38, MYD88, TIRAP
